Drug: Amuvatinib hydrochloride (USAN)
KEGG drug D09865

Properties
  Formula: C23H21N5O3S. HCl
  Exact mass: 483.1132
  Mol weight: 483.97

Efficacy
  Antineoplastic, Tyrosine kinase inhibitor

Targets
  KIT (CD117)
  AXL
  MET

Pathways of the targets
  Pathways in cancer (hsa05200)

Interactions
  DDI search

Class
  Antineoplastic
  DG01918  Tyrosine kinase inhibitor

Classification
  Drug groups > Antineoplastic > DG01918  Tyrosine kinase inhibitor > DG01916  Amuvatinib
  Target-based classification of drugs > Protein kinases > Receptor tyrosine kinases (RTK) > PDGFR family > KIT (CD117)
  Target-based classification of drugs > Protein kinases > Receptor tyrosine kinases (RTK) > MET family > MET
  Target-based classification of drugs > Protein kinases > Receptor tyrosine kinases (RTK) > AXL family > AXL

Comment
  Chemical structure group: DG01916

Cross-references
  CAS: 1055986-67-8
  PubChem: 135626622
  LigandBox: D09865
